Porphyrin and chlorophyll metabolism (pathway)

ModelSEED model template for Gram-negative bacteria, version 7. Each reaction is followed by the functional roles that bring it into a model.

2 5-Aminolevulinate => 2 H2O + H+ + Porphobilinogen (rxn00029; conditional)
  requires: Porphobilinogen synthase (EC 4.2.1.24)
H2O + 4 Porphobilinogen => 4 NH3 + Hydroxymethylbilane (rxn00060; conditional)
  requires: Porphobilinogen deaminase (EC 2.5.1.61)
Hydroxymethylbilane <=> H2O + UroporphyrinogenIII (rxn02264; conditional)
  requires: Uroporphyrinogen-III synthase (EC 4.2.1.75) OR Putative uroporphyrinogen-III synthase (EC 4.2.1.75), related to YjjA (in BS) OR Uroporphyrinogen-III synthase in Bacteroidetes, divergent, putative (EC 4.2.1.75) OR uroporphyrinogen-III synthase HemD, putative
2 S-Adenosyl-L-methionine + UroporphyrinogenIII <=> 2 S-Adenosyl-homocysteine + H+ + Precorrin 2 (rxn02287; conditional)
NAD + Precorrin 2 <=> NADH + 2 H+ + Sirohydrochlorin (rxn02774; conditional)
  requires: Precorrin-2 oxidase (EC 1.3.1.76)
Co2+ + Sirohydrochlorin <=> 2 H+ + Cobalt-precorrin 2 (rxn04045; conditional)
  requires: Sirohydrochlorin cobaltochelatase (EC 4.99.1.3) OR Sirohydrochlorin cobaltochelatase CbiK (EC 4.99.1.3) OR Sirohydrochlorin cobaltochelatase CbiX(long) (EC 4.99.1.3) OR Sirohydrochlorin cobaltochelatase CbiX(small) (EC 4.99.1.3)
S-Adenosyl-L-methionine + Cobalt-precorrin 2 <=> S-Adenosyl-homocysteine + H+ + Cobalt-factor III (rxn14270; conditional)
  requires: Cobalt-precorrin-2 C(20)-methyltransferase (EC 2.1.1.151)
2 H2O + NAD + 2 Vitamin B12r <=> NADH + 5 H+ + 2 Aquacobalamin (rxn00072; conditional)
NAD + H+ + 2 Cbl <=> NADH + 2 Vitamin B12r (rxn00074; conditional)
  requires: Cob(II)alamin reductase OR cob(II)alamin reductase (EC 1.16.1.4)
NADPH + 5 H+ + 2 Aquacobalamin <=> 2 H2O + NADP + 2 Vitamin B12r (rxn00080; conditional)
ATP + Cbl <=> Calomide + Triphosphate (rxn01084; conditional)
  requires: Cob(I)alamin adenosyltransferase (EC 2.5.1.17) OR ATP:Cob(I)alamin adenosyltransferase (EC 2.5.1.17)
Pyruvate + 5-Aminolevulinate <=> L-Alanine + 4,5-Dioxopentanoate (rxn01628; conditional)
  requires: aminolevulinate transaminase (EC 2.6.1.43)
5-Aminolevulinate <=> L-Glutamate1-semialdehyde (rxn01629; conditional)
  requires: Glutamate-1-semialdehyde aminotransferase (EC 5.4.3.8) OR glutamate-1-semialdehyde 2,1-aminomutase (EC 5.4.3.8)
2 H+ + 2 UDPglucuronate + Bilirubin <=> 2 UDP + Bilirubin-bisglucuronoside (rxn01721; conditional)
  requires: glucuronosyltransferase (EC 2.4.1.17)
2 H2O + Bilirubin-bisglucuronoside + 3 AH2 <=> 2 Glucuronate + D-Urobilinogen + 3 A (rxn14254; conditional)
  requires: Beta-glucuronidase (EC 3.2.1.31)
O2 + 2 D-Urobilinogen => 2 H2O + 2 D-Urobilin (rxn00051; gapfilling)
NAD + Bilirubin <=> NADH + H+ + Biliverdin (rxn01722; conditional)
  requires: Biliverdin reductase (EC 1.3.1.24)
4 H+ + Biliverdin + Reducedferredoxin <=> (3Z)-Phycocyanobilin + Oxidizedferredoxin (rxn06980; conditional)
  requires: Phycocyanobilin:ferredoxin oxidoreductase PcyA (EC 1.3.7.5)
(3Z)-Phytochromobilin + 2 Oxidizedferredoxin <=> 2 H+ + Biliverdin + 2 Reducedferredoxin (rxn11991; conditional)
  requires: Phytochromobilin:ferredoxin oxidoreductase (EC 1.3.7.4)
2 H+ + Biliverdin + Reducedferredoxin <=> 15,16-Dihydrobiliverdin + Oxidizedferredoxin (rxn06981; conditional)
  requires: 15,16-dihydrobiliverdin:ferredoxin oxidoreductase PebA (EC 1.3.7.2)
2 H+ + 15,16-Dihydrobiliverdin + Reducedferredoxin <=> (3Z)-Phycoerythrobilin + Oxidizedferredoxin (rxn06982; conditional)
  requires: Phycoerythrobilin:ferredoxin oxidoreductase PebB (EC 1.3.7.3)
(3Z)-Phycocyanobilin <=> (3Z)-Phycoerythrobilin (rxn11640; gapfilling)
NADP + Bilirubin <=> NADPH + H+ + Biliverdin (rxn01723; conditional)
  requires: Biliverdin reductase (EC 1.3.1.24)
O2 + 2 Bilirubin => 2 H2O + 2 Biliverdin (rxn01724; conditional)
  requires: bilirubin oxidase (EC 1.3.3.5)
2 H+ + Siroheme <=> Sirohydrochlorin + Fe+2 (rxn02056; conditional)
  requires: Sirohydrochlorin ferrochelatase (EC 4.99.1.4) OR Sirohydrochlorin ferrochelatase SirB (EC 4.99.1.4) OR Sirohydrochlorin ferrochelatase activity of CysG (EC 4.99.1.4)
O2 + 4 H+ + 4 Fe+2 => 2 H2O + 4 Fe+3 (rxn00056; conditional)
  requires: Ferroxidase (EC 1.16.3.1) OR Bacterioferritin (EC 1.16.3.1)
NADP + HCN + Cbl <=> NADPH + 3 H+ + Dicopac (rxn02151; conditional)
  requires: cyanocobalamin reductase (cyanide-eliminating) (EC 1.16.1.6)
Nicotinate ribonucleotide + Dimethylbenzimidazole <=> H+ + Niacin + alpha-Ribazole 5'-phosphate (rxn02897; conditional)
  requires: Nicotinate-nucleotide--dimethylbenzimidazole phosphoribosyltransferase (EC 2.4.2.21)
H2O + alpha-Ribazole 5'-phosphate => Phosphate + alpha-Ribazole (rxn03150; conditional)
  requires: Alpha-ribazole-5'-phosphate phosphatase (EC 3.1.3.73)
alpha-Ribazole + Adenosylcobinamide-GDP <=> H+ + GMP + Calomide (rxn03538; conditional)
  requires: Cobalamin synthase OR Cobalamin synthase (EC 2.7.8.26)
2 S-Adenosyl-L-methionine + Precorrin 6B => CO2 + 2 S-Adenosyl-homocysteine + 2 H+ + Precorrin 8 (rxn03491; conditional)
  requires: Cobalt-precorrin-6y C15-methyltransferase [decarboxylating] (EC 2.1.1.-) OR Cobalt-precorrin-6y C5-methyltransferase (EC 2.1.1.-) OR precorrin-6Y C5,15-methyltransferase (decarboxylating) (EC 2.1.1.132)
3 H+ + Precorrin 8 <=> Hydrogenobyrinate (rxn03512; conditional)
  requires: Precorrin-8X methylmutase (EC 5.4.99.61)
2 H2O + 2 ATP + 2 L-Glutamine + Hydrogenobyrinate => 2 ADP + 2 Phosphate + 2 L-Glutamate + 2 H+ + Hydrogenobyrinate diamide (rxn06887; conditional)
  requires: Hydrogenobyrinic acid a,c-diamide synthase (glutamine-hydrolyzing) (EC 6.3.5.9)
H2O + ATP + Co2+ + Hydrogenobyrinate diamide <=> ADP + Phosphate + 2 H+ + Cob(II)yrinate diamide (rxn03542; conditional)
  requires: (Aerobic cobaltochelatase CobN subunit (EC 6.6.1.2) AND Aerobic cobaltochelatase CobS subunit (EC 6.6.1.2) AND Aerobic cobaltochelatase CobT subunit (EC 6.6.1.2)) OR CobN/magnesium chelatase family protein OR CobN component of cobalt chelatase involved in B12 biosynthesis OR CobS-like protein OR CobN-like chelatase BtuS for metalloporphyrine salvage
FMNH2 + 2 Cob(II)yrinate diamide <=> FMN + 3 H+ + 2 Cob(I)yrinate diamide (rxn11650; conditional)
  requires: 4-hydroxyphenylacetate 3-monooxygenase, reductase component (EC 1.6.8.-)
ATP + H+ + Cob(I)yrinate diamide => Triphosphate + Adenosyl cobyrinate diamide (rxn03535; conditional)
  requires: Cob(I)alamin adenosyltransferase PduO (EC 2.5.1.17) OR Cob(I)alamin adenosyltransferase (EC 2.5.1.17) OR ATP:Cob(I)alamin adenosyltransferase (EC 2.5.1.17)
4 H2O + 4 ATP + 4 L-Glutamine + Adenosyl cobyrinate diamide => 4 ADP + 4 Phosphate + 4 L-Glutamate + 4 H+ + Adenosylcobyric acid (rxn03540; conditional)
  requires: Cobyric acid synthase OR Cobyric acid synthase (EC 6.3.5.10)
1-Aminopropan-2-ol + Adenosylcobyric acid <=> H2O + Adenosyl cobinamide (rxn03541; conditional)
  requires: Adenosylcobinamide amidohydrolase (EC 3.5.1.90)
ATP + Adenosyl cobinamide => ADP + H+ + Adenosyl cobinamide phosphate (rxn03536; conditional)
  requires: Adenosylcobinamide kinase (EC 2.7.1.156)
GTP + Adenosyl cobinamide phosphate => PPi + H+ + Adenosylcobinamide-GDP (rxn03537; conditional)
  requires: Adenosylcobinamide-phosphate guanylyltransferase (EC 2.7.7.62)
NADP + Precorrin 6B <=> NADPH + H+ + Precorrin 6A (rxn03492; conditional)
  requires: Cobalt-precorrin-6x reductase (EC 1.3.1.54) OR Cobalt-precorrin-6A reductase (EC 1.3.1.54) OR precorrin-6A reductase (EC 1.3.1.54)
S-Adenosyl-L-methionine + Cobalt-precorrin 3 <=> S-Adenosyl-homocysteine + Cobalt-precorrin 4 (rxn04047; conditional)
  requires: Cobalt-precorrin-3 C(17)-methyltransferase (EC 2.1.1.272)
S-Adenosyl-L-methionine + Cobalt-precorrin 4 <=> S-Adenosyl-homocysteine + H+ + Cobalt-precorrin 5 (rxn04048; conditional)
  requires: Cobalt-precorrin-4 C(11)-methyltransferase (EC 2.1.1.271)
H2O + Cobalt-precorrin 5 <=> Acetaldehyde + Cobalt-precorrin 5B (rxn07586; conditional)
  requires: Cobalamin biosynthesis protein CbiG OR cobalt-precorrin 5A hydrolase (EC 3.7.1.12)
S-Adenosyl-L-methionine + Cobalt-precorrin 5B <=> S-Adenosyl-homocysteine + H+ + Cobalt-precorrin 6 (rxn07587; conditional)
  requires: cobalt-precorrin-5B (C1)-methyltransferase (EC 2.1.1.195)
NADPH + H+ + Cobalt-precorrin 6 <=> NADP + Cobalt-precorrin 6B (rxn04050; conditional)
  requires: Cobalt-precorrin-6A reductase (EC 1.3.1.106)
O2 + 2 Urobilinogen => 2 H2O + 2 I-Urobilin (rxn04148; gapfilling)
O2 + 2 L-Urobilinogen => 2 H2O + 2 L-Urobilin (rxn04149; gapfilling)
NADPH + H+ + Divinyl chlorophyllide a <=> NADP + Chlorophyllide (rxn04159; conditional)
  requires: Divinyl protochlorophyllide a 8-vinyl-reductase (EC 1.3.1.75)
NADP + Chlorophyllide <=> NADPH + H+ + Protochlorophyllide (rxn02716; conditional)
  requires: Light-dependent protochlorophyllide reductase (EC 1.3.1.33)
H2O + ATP + H+ + Protochlorophyllide => ADP + Phosphate + Chlorophyllide (rxn04160; conditional)
  requires: Light-independent protochlorophyllide reductase subunit B (EC 1.18.-.-) AND Light-independent protochlorophyllide reductase subunit N (EC 1.18.-.-) AND Light-independent protochlorophyllide reductase iron-sulfur ATP-binding protein ChlL (EC 1.18.-.-)
H+ + Chlorophyllide + Phytyl diphosphate => PPi + Chlorophyll a (rxn04161; conditional)
  requires: Chlorophyll a synthase ChlG (EC 2.5.1.62)
H2O + Chlorophyll a <=> 2 H+ + Phytol + Chlorophyllide (rxn03895; conditional)
  requires: Chlorophyllase (EC 3.1.1.14)
NADPH + O2 + 2 H+ + Chlorophyllide => H2O + NADP + 7-Hydroxychlorophyllide a (rxn11737; conditional)
  requires: chlorophyllide-a oxygenase (EC 1.14.13.122)
NADPH + O2 + H+ + 7-Hydroxychlorophyllide a => 2 H2O + NADP + Chlorophyllide b (rxn11738; conditional)
  requires: chlorophyll(ide) b reductase (EC 1.1.1.294)
H+ + Phytyl diphosphate + Chlorophyllide b <=> PPi + Chlorophyll b (rxn15937; conditional)
  requires: Chlorophyll a synthase ChlG (EC 2.5.1.62)
H2O + Chlorophyll b <=> 2 H+ + Phytol + Chlorophyllide b (rxn15938; conditional)
  requires: Chlorophyllase (EC 3.1.1.14)
NADP + Divinyl chlorophyllide a <=> NADPH + H+ + Divinylprotochlorophyllide (rxn04162; conditional)
  requires: Light-dependent protochlorophyllide reductase (EC 1.3.1.33)
2 H+ + Divinylprotochlorophyllide <=> Protochlorophyllide (rxn04158; conditional)
  requires: Protein BchJ, involved in reduction of C-8 vinyl of divinyl protochlorophyllide
ATP + L-Threonine => ADP + H+ + L-Threonine phosphate (rxn04386; conditional)
  requires: L-threonine kinase in B12 biosynthesis (EC 2.7.1.177)
H+ + L-Threonine phosphate => CO2 + (R)-1-Aminopropan-2-yl phosphate (rxn04385; conditional)
  requires: L-threonine 3-O-phosphate decarboxylase (EC 4.1.1.81)
ATP + (R)-1-Aminopropan-2-yl phosphate + Adenosylcobyric acid => ADP + Phosphate + H+ + Adenosyl cobinamide phosphate (rxn04384; conditional)
  requires: Adenosylcobinamide-phosphate synthase OR adenosylcobinamide-phosphate synthase (EC 6.3.1.10)
ATP + H+ + Cobinamide => Triphosphate + Adenosyl cobinamide (rxn05029; conditional)
  requires: Cob(I)alamin adenosyltransferase PduO (EC 2.5.1.17) OR Cob(I)alamin adenosyltransferase (EC 2.5.1.17) OR ATP:Cob(I)alamin adenosyltransferase (EC 2.5.1.17) OR ATP:Cob(I)alamin adenosyltransferase (EC 2.5.1.17), glycolate utilization OR ATP:Cob(I)alamin adenosyltransferase (EC 2.5.1.17), ethanolamine utilization OR Cob(I)alamin adenosyltransferase (EC 2.5.1.17), clustered with cobalamin synthesis
GTP + Adenosyl cobinamide => GDP + H+ + Adenosyl cobinamide phosphate (rxn04413; conditional)
  requires: Adenosylcobinamide kinase (EC 2.7.1.156)
S-Adenosyl-L-methionine + Cobalt-precorrin 6B <=> S-Adenosyl-homocysteine + H+ + Cobalt-precorrin 7 (rxn07588; conditional)
  requires: Cobalt-precorrin-6y C5-methyltransferase (EC 2.1.1.-) OR Cobalt-precorrin-6B C15-methyltransferase [decarboxylating] (EC 2.1.1.196)
S-Adenosyl-L-methionine + Cobalt-precorrin 7 => CO2 + S-Adenosyl-homocysteine + Cobalt-precorrin 8 (rxn07589; conditional)
  requires: cobalt-precorrin-7 (C5)-methyltransferase (EC 2.1.1.289)
2 H+ + Cobalt-precorrin 8 <=> Cobyrinate (rxn04052; conditional)
  requires: Cobalt-precorrin-8 methylmutase (EC 5.4.99.60)
2 H2O + 2 ATP + 2 L-Glutamine + Cobyrinate => 2 ADP + 2 Phosphate + 2 L-Glutamate + 2 H+ + Cob(II)yrinate diamide (rxn06979; conditional)
  requires: Cobyrinic acid A,C-diamide synthase OR (Cobyrinic acid a,c-diamide synthetase (EC 6.3.5.11) AND Protein similar to cobyrinic acid a,c-diamide synthetase clustered with dissimilatory sulfite reductase)
H2O + Pheophorbide a => CO2 + Methanol + Pyropheophorbide a (rxn13971; conditional)
  requires: pheophorbidase (EC 3.1.1.82)
NADPH + O2 + H+ + Pheophorbide a => NADP + Red chlorophyll catabolite (rxn14170; conditional)
  requires: Pheophorbide a oxygenase (EC 1.14.12.20)
NADPH + Red chlorophyll catabolite => NADP + Primary fluorescent chlorophyll catabolite (rxn15900; conditional)
  requires: Red chlorophyll catabolite reductase (EC 1.3.1.80)
NADP + 7(1)-Hydroxychlorophyll a <=> NADPH + 2 H+ + Chlorophyll b (rxn15940; conditional)
  requires: Chlorophyll b reductase (EC 1.1.1.294)
S-Adenosyl-L-methionine + Cobalt-precorrin 7 <=> S-Adenosyl-homocysteine + Cobalt-precorrin 8 (rxn39860; conditional)
  requires: cobalt-precorrin-7 (C5)-methyltransferase (EC 2.1.1.289)
Protoporphyrin + Fe+2 <=> Heme + 2 H+ (rxn00224; conditional)
  requires: Ferrochelatase, protoheme ferro-lyase (EC 4.99.1.1) OR Ferrous iron transport peroxidase EfeB
H2O + Heme + Farnesyldiphosphate => PPi + H+ + hemeO (rxn05120; conditional)
  requires: Heme O synthase, protoheme IX farnesyltransferase, COX10-CtaB AND Heme O synthase, protoheme IX farnesyltransferase (EC 2.5.1.-) COX10-CtaB
hemeO <=> hemeA (rxn05121; conditional)
  requires: Heme A synthase, cytochrome oxidase biogenesis protein Cox15-CtaA OR Heme A synthase, compact archaeal variant cCtaA
Hydroxymethylbilane <=> H2O + UroporphyrinogenI (rxn02265; gapfilling)
4 H+ + UroporphyrinogenI => 4 CO2 + CoproporphyrinogenI (rxn03384; conditional)
  requires: Uroporphyrinogen III decarboxylase (EC 4.1.1.37)
4 H+ + UroporphyrinogenIII => 4 CO2 + CoproporphyrinogenIII (rxn02288; conditional)
  requires: Uroporphyrinogen III decarboxylase (EC 4.1.1.37)
O2 + 2 H+ + CoproporphyrinogenIII => 2 H2O + 2 CO2 + ProtoporphyrinogenIX (rxn02303; conditional)
  requires: Coproporphyrinogen III oxidase, aerobic (EC 1.3.3.3)
3 O2 + 2 ProtoporphyrinogenIX => 6 H2O + 2 Protoporphyrin (rxn02304; conditional)
  requires: Protoporphyrinogen IX oxidase, aerobic, HemY (EC 1.3.3.4)
H2O + ATP + Mg + Protoporphyrin => ADP + Phosphate + 3 H+ + Mg-protoporphyrin IX (rxn02733; conditional)
  requires: Protoporphyrin IX Mg-chelatase subunit D (EC 6.6.1.1) AND Protoporphyrin IX Mg-chelatase subunit I (EC 6.6.1.1) AND Protoporphyrin IX Mg-chelatase subunit H (EC 6.6.1.1)
S-Adenosyl-L-methionine + Mg-protoporphyrin IX <=> S-Adenosyl-homocysteine + Mg-Protoporphyrin IX 13-monomethyl ester (rxn02959; conditional)
  requires: Mg-protoporphyrin O-methyltransferase (EC 2.1.1.11)
NADPH + O2 + H+ + Mg-Protoporphyrin IX 13-monomethyl ester => H2O + NADP + 13(1)-Hydroxy-Mg-protoporphyrin IX 13-monomethyl ester (rxn04152; conditional)
  requires: Mg protoporphyrin IX monomethyl ester oxidative cyclase (aerobic) (EC 1.14.13.81)
NADPH + O2 + H+ + 13(1)-Hydroxy-Mg-protoporphyrin IX 13-monomethyl ester => 2 H2O + NADP + 13(1)-Oxo-Mg-protoporphyrin IX 13-monomethyl ester (rxn04153; conditional)
  requires: Mg protoporphyrin IX monomethyl ester oxidative cyclase (aerobic) (EC 1.14.13.81)
NADPH + O2 + 13(1)-Oxo-Mg-protoporphyrin IX 13-monomethyl ester => 2 H2O + NADP + Divinylprotochlorophyllide (rxn04154; conditional)
  requires: Mg protoporphyrin IX monomethyl ester oxidative cyclase (aerobic) (EC 1.14.13.81)
NADPH + H+ + Divinylprotochlorophyllide <=> NADP + Protochlorophyllide (rxn04705; conditional)
  requires: Divinyl protochlorophyllide a 8-vinyl-reductase (EC 1.3.1.75)
S-Adenosyl-L-methionine + Precorrin 2 <=> S-Adenosyl-homocysteine + H+ + Precorrin 3A (rxn02775; conditional)
  requires: Cobalt-precorrin-2 C20-methyltransferase (EC 2.1.1.130) OR precorrin-2 C20-methyltransferase (EC 2.1.1.130)
NADH + O2 + 2 H+ + Precorrin 3A => H2O + NAD + Precorrin 3B (rxn03532; conditional)
  requires: Precorrin-3B synthase
S-Adenosyl-L-methionine + Precorrin 3B <=> S-Adenosyl-homocysteine + 2 H+ + Precorrin 4 (rxn03513; conditional)
  requires: Cobalt-precorrin-3b C17-methyltransferase OR precorrin-3B C17-methyltransferase (EC 2.1.1.131)
S-Adenosyl-L-methionine + Precorrin 4 <=> S-Adenosyl-homocysteine + H+ + Precorrin 5 (rxn03514; conditional)
  requires: Cobalt-precorrin-4 C11-methyltransferase (EC 2.1.1.133) OR precorrin-4 C11-methyltransferase (EC 2.1.1.133)
H2O + S-Adenosyl-L-methionine + Precorrin 5 <=> S-Adenosyl-homocysteine + Acetate + 2 H+ + Precorrin 6A (rxn03534; conditional)
  requires: Precorrin-6A synthase (EC 2.1.1.152) OR precorrin-6A synthase (deacetylating) (EC 2.1.1.152)
2 S-Adenosyl-L-methionine + CoproporphyrinogenIII => 2 CO2 + 2 L-Methionine + ProtoporphyrinogenIX + 2 5'-Deoxyadenosine (rxn04704; conditional)
  requires: Similar to coproporphyrinogen III oxidase, oxygen-independent (EC 1.3.99.22) OR Coproporphyrinogen III oxidase, oxygen-independent (EC 1.3.99.22)
ProtoporphyrinogenIX + 3 mql7 <=> Protoporphyrin + 3 Menaquinol (rxn16331; conditional)
  requires: protoporphyrinogen IX dehydrogenase (menaquinone) (EC 1.3.5.3)
ATP + 1-Aminopropan-2-ol + Adenosylcobyric acid => ADP + Phosphate + H+ + Adenosyl cobinamide (rxn05054; conditional)
  requires: Adenosylcobinamide-phosphate synthase OR adenosylcobinamide-phosphate synthase (EC 6.3.1.10)
H2O + Mg-Protoporphyrin IX 13-monomethyl ester + A <=> 13(1)-Hydroxy-Mg-protoporphyrin IX 13-monomethyl ester + AH2 (rxn11665; conditional)
  requires: Mg-protoporphyrin IX monomethyl ester oxidative cyclase (anaerobic) (EC 1.14.13.81)
13(1)-Hydroxy-Mg-protoporphyrin IX 13-monomethyl ester + A <=> 13(1)-Oxo-Mg-protoporphyrin IX 13-monomethyl ester + AH2 (rxn11666; conditional)
  requires: Mg-protoporphyrin IX monomethyl ester oxidative cyclase (anaerobic) (EC 1.14.13.81)
13(1)-Oxo-Mg-protoporphyrin IX 13-monomethyl ester + A <=> Divinylprotochlorophyllide + AH2 (rxn11667; conditional)
  requires: Mg-protoporphyrin IX monomethyl ester oxidative cyclase (anaerobic) (EC 1.14.13.81)
NAD + 7-Hydroxychlorophyllide a <=> NADH + H+ + Chlorophyllide b (rxn14031; conditional)
NADP + 7-Hydroxychlorophyllide a <=> NADPH + H+ + Chlorophyllide b (rxn14224; conditional)
  requires: chlorophyll(ide) b reductase (EC 1.1.1.294)
2 H+ + Chlorophyllide + Reducedferredoxin <=> Oxidizedferredoxin + 3-Vinylbacteriochlorophyllide a (rxn15923; conditional)
  requires: Chlorophyllide reductase subunit BchX (EC 1.18.-.-) AND Chlorophyllide reductase subunit BchZ (EC 1.18.-.-) AND Chlorophyllide reductase subunit BchY (EC 1.18.-.-)
2 ADP + 2 Phosphate + Chlorophyllide + Oxidizedferredoxin <=> 2 H2O + 2 ATP + Protochlorophyllide + Reducedferredoxin (rxn39679; conditional)
  requires: Light-independent protochlorophyllide reductase iron-sulfur ATP-binding protein ChlL (EC 1.3.7.7) AND Light-independent protochlorophyllide reductase subunit B (EC 1.3.7.7) AND Light-independent protochlorophyllide reductase subunit N (EC 1.3.7.7)
2 H+ + Reducedferredoxin + 3-Hydroxyethylchlorophyllide a <=> Oxidizedferredoxin + 3-Hydroxyethylbacteriochlorophyllide a (rxn15930; conditional)
  requires: Chlorophyllide reductase subunit BchX (EC 1.18.-.-) AND Chlorophyllide reductase subunit BchZ (EC 1.18.-.-) AND Chlorophyllide reductase subunit BchY (EC 1.18.-.-)
H2O + 3-Vinylbacteriochlorophyllide a <=> 3-Hydroxyethylbacteriochlorophyllide a (rxn15924; conditional)
  requires: 2-vinyl bacteriochlorophyllide hydratase BchF (EC 4.2.1.-)
H2O + Chlorophyllide + H+ <=> 3-Hydroxyethylchlorophyllide a (rxn15929; conditional)
  requires: 2-vinyl bacteriochlorophyllide hydratase BchF (EC 4.2.1.-)
H+ + 2 Reducedferredoxin + 7(1)-Hydroxychlorophyll a <=> H2O + Chlorophyll a + 2 Oxidizedferredoxin (rxn15941; conditional)
  requires: 7-hydroxymethyl chlorophyll a reductase (EC 1.17.7.2)
3 O2 + ProtoporphyrinogenIX <=> 3 H2O2 + Protoporphyrin (rxn20627; conditional)
  requires: Protoporphyrinogen IX oxidase, aerobic, HemY (EC 1.3.3.4)